A KEGG ortholog group

Pathways:
* EGFR tyrosine kinase inhibitor resistance (map01521)
* Efferocytosis (map04148)

Functional classification:
* KEGG Orthology (KO) > Brite Hierarchies > Protein families: signaling and cellular processes > Cytokines and neuropeptides
* Cytokines and neuropeptides > Cytokines > Growth factors (RTK binding)

This ortholog is growth arrest-specific 6.
KEGG ortholog K05464
Symbol: GAS6

Genes in model organisms:
* Homo sapiens (human): GAS6
* Mus musculus (house mouse): Gas6
* Rattus norvegicus (rat): Gas6
* Danio rerio (zebrafish): gas6

References:
* Manfioletti G et al. The protein encoded by a growth arrest-specific gene (gas6) is a new member of the vitamin K-dependent proteins related to protein S, a negative coregulator in the blood coagulation cascade. Mol Cell Biol 13:4976-85 (1993) PMID:8336730
* Fernandez-Fernandez L et al. Growth arrest-specific gene 6 (GAS6). An outline of its role in haemostasis and inflammation. Thromb Haemost 100:604-10 (2008) doi:10.1160/TH08-04-0253
